A KEGG ortholog group

[Functional classification]
* KEGG Orthology (KO) > Brite Hierarchies > Protein families: genetic information processing > Transcription factors
* Transcription factors > Eukaryotic type > Zinc finger > Cys2His2 others

This ortholog is cabut.
KEGG ortholog K13943
Symbol: CBT

[Genes in model organisms]
* Drosophila melanogaster (fruit fly): cbt

[References]
* Munoz-Descalzo S et al. Cabut, a C2H2 zinc finger transcription factor, is required during Drosophila dorsal closure downstream of JNK signaling. Dev Biol 287:168-79 (2005) PMID:16198331
